MNXR117170: beta-L-rhamnosyl-(1,6)-beta-D-glucosyl-(1,6)-alpha-D-glucosyl-(1,2)-beta-D-glucoronate-(1,2)-alpha-D-mannosyl-(1,3)-beta-D-glucosyl-(1,4)-alpha-D-glucosyl-diphosphoundecaprenol mannosyl:acertyl transferase

Reaction: acetyl-CoA (MNXM1104266) + L-Rha-beta-(1,6)-Glc-beta-(1,6)-Glc-alpha-(1,4)-GlcA-beta-(1,2)-D-Man-alpha-(1,3)-D-Glc-beta-(1,4)-Glc-alpha-PP-Und (MNXM13299) = beta-L-Rha-(1->6)-beta--DGlc-(1->6)-alpha-D-Glc-(1->4)-beta-D-GlcA-(1->2)-6-O-Ac-alpha-D-Man-(1->3)-beta-D-Glc-(1->4)-alpha-D-Glc-PP-Und (MNXM13298) + CoA (MNXM727276)
Mass and charge balanced.

The same reaction in each source database:
- MetaCyc RXN-11808 (beta-L-rhamnosyl-(1,6)-beta-D-glucosyl-(1,6)-alpha-D-glucosyl-(1,2)-beta-D-glucoronate-(1,2)-alpha-D-mannosyl-(1,3)-beta-D-glucosyl-(1,4)-alpha-D-glucosyl-diphosphoundecaprenol mannosyl:acertyl transferase): L-Rha-beta-(1,6)-Glc-beta-(1,6)-Glc-alpha-(1,4)-GlcA-beta-(1,2)-D-Man-alpha-(1,3)-D-Glc-beta-(1,4)-Glc-alpha-PP-Und + acetyl-CoA => beta-L-Rha-(1->6)-beta--DGlc-(1->6)-alpha-D-Glc-(1->4)-beta-D-GlcA-(1->2)-6-O-Ac-alpha-D-Man-(1->3)-beta-D-Glc-(1->4)-alpha-D-Glc-PP-Und + coenzyme A
- ModelSEED rxn22159 (beta-L-rhamnosyl-(1,6)-beta-D-glucosyl-(1,6)-alpha-D-glucosyl-(1,2)-beta-D-glucoronate-(1,2)-alpha-D-mannosyl-(1,3)-beta-D-glucosyl-(1,4)-alpha-D-glucosyl-diphosphoundecaprenol mannosyl:acertyl transferase; RXN-11808.c): Acetyl-CoA + L-Rha-beta-(1,6)-Glc-beta-(1,6)-Glc-alpha-(1,4)-GlcA-beta-(1,2)-D-Man-alpha-(1,3)-D-Glc-beta-(1,4)-Glc-alpha-1-diphosphoundecaprenol = CoA + L-Rha-beta-(1,6)-Glc-beta-(1,6)-Glc-alpha-(1,4)-GlcA-beta-(1,2)-NAc-D-Man-alpha-(1,3)-D-Glc-beta-(1,4)-Glc-alpha-1-diphosphoundecaprenol
